INTS7: pathway-derived functional interactions
Reactome functional interaction network. Organism: Homo sapiens.

- INTS7 is acted on by [activation] PCF11, SSU72, SUPT4H1, SUPT5H.
- INTS7 is acted on by [catalysis, same complex, shared input] CCNK, CCNT1, CCNT2, CDK7, CDK9, GTF2A1, GTF2A2, GTF2B, GTF2E1, GTF2E2, GTF2F1, GTF2F2, POLR2A, POLR2B, POLR2C, POLR2D, POLR2E, POLR2F, POLR2G, POLR2H, POLR2I, POLR2J, POLR2K, POLR2L, POU2F1, POU2F2, RPAP2, RPRD1A, RPRD1B, RPRD2, SNAPC1, SNAPC2, SNAPC3, SNAPC4, SNAPC5, SP1, TAF11, TAF13, TAF5, TAF6, TAF8, TAF9, TBP, ZNF143.
- INTS7 is acted on by [expression control] E2F1.
- INTS7 is functionally linked, without direction, to [same complex, shared input] ELL, ELL2, ELL3, ICE1, ICE2, NCBP1, NCBP2, PHAX, SRRT, ZC3H8.
- INTS7 is functionally linked, without direction, to [same complex] INTS1, INTS10, INTS11, INTS12, INTS13, INTS14, INTS2, INTS3, INTS4, INTS5, INTS6, INTS8, INTS9, NABP1, NABP2.